CPD-17413 (cpd36663) in ModelSEED biochemistry

formula C16H27OR, charge 0; SMILES *C(=O)CCCCCCC/C=C\C/C=C/CCC

Synonyms: a (9Z,12E)-hexadecadienoyl-containing glycerolipid; a [glycerolipid]-(9Z,12E)-hexadecadienoate; a [glycerolipid]-(9Z,12E)-hexadecadienoic acid

MetaCyc CPD-17413; ChEBI 88262

Formed in:
- O2 + 2 H+ + 2 FERROCYTOCHROME-B5 + Palmitoleoyl-lipid <=> 2 H2O + 2 FERRICYTOCHROME-B5 + CPD-17413 (rxn44778)
- O2 + 2 H+ + Palmitoleoyl-lipid + 2 Fe(II)-[cytochrome b5] <=> 2 H2O + CPD-17413 + 2 Fe(III)-[cytochrome b5] (rxn52238)